Organism: Saccharolobus islandicus (strain M.16.27) (Sulfolobus islandicus)

Member: GTP-dependent dephospho-CoA kinase, gene M1627_1804, UniProt C3MZ47, EC 2.7.1.237
  3'-dephospho-CoA + GTP = GDP + CoA + H(+) [RHEA:61156]
  Evidence for the pathway: by sequence model
Member: 3-methyl-2-oxobutanoate hydroxymethyltransferase, gene panB (M1627_0191), UniProt C3N136, EC 2.1.2.11
  (6R)-5,10-methylene-5,6,7,8-tetrahydrofolate + 3-methyl-2-oxobutanoate + H2O = 2-dehydropantoate + (6S)-5,6,7,8-tetrahydrofolate [RHEA:11824]
  Cofactors: Mg(2+)
  Location: Cytoplasm
  Evidence for the pathway: by sequence model

Pathway: coenzyme A biosynthesis (cofactor biosynthesis) in Saccharolobus islandicus (strain M.16.27) (Sulfolobus islandicus).
